Ketoconazole (part 4 of 4)
Homo sapiens, Comparative Toxicogenomics Database, MeSH D007654

- Ketoconazole inhibits the reaction [Shiga Toxin 1 results in increased positive regulation of cell death], in Meninges, Cell Line, Tumor (PMID 14662772)
- Ketoconazole inhibits the reaction [Shiga Toxin 1 results in increased positive regulation of cell death], in B-Lymphocytes, Cell Line, Tumor (PMID 14662772)
- Ketoconazole inhibits the reaction [Shiga Toxin 1 results in increased positive regulation of cell death], in Ovary, Cell Line, Tumor (PMID 14662772)
- Ketoconazole inhibits the reaction [Shiga Toxin 1 results in increased positive regulation of cell death], in Urinary Bladder, Cell Line, Tumor (PMID 14662772)
- Ketoconazole results in increased positive regulation of cell death, in Hepatocytes, Cell Line (PMID 25512232)
- Ketoconazole results in increased positive regulation of cell death, in Hepatocytes, Cells, Cultured (PMID 22524704)
- Ketoconazole results in increased positive regulation of cell death, in Hep G2 Cells (PMID 22524704)
- CYP51A1 gene inhibits the reaction [Ketoconazole results in decreased positive regulation of cell population proliferation] (PMID 18694951)
- Ketoconazole inhibits the reaction [CYP3A4 protein results in increased positive regulation of cell population proliferation], in Hepatocytes, Cell Line (PMID 21566342)
- Ketoconazole promotes the reaction [Calcitriol results in decreased positive regulation of cell population proliferation], in Prostate, Cell Line, Tumor (PMID 20206692)
- Ketoconazole results in decreased positive regulation of cell population proliferation, in Hepatocytes, Cell Line (PMID 21566342)
- Ketoconazole results in decreased positive regulation of cell population proliferation, in Hep G2 Cells (PMID 17966066)
- Ketoconazole results in decreased positive regulation of cortisol secretion, in Adrenal Cortex (PMID 20529775)
- Bucladesine inhibits the reaction [Ketoconazole inhibits the reaction [Dinoprostone results in increased positive regulation of CREB transcription factor activity]], in Epidermis, Cell Line, Tumor (PMID 12164941)
- Ketoconazole inhibits the reaction [Dinoprostone results in increased positive regulation of CREB transcription factor activity], in Epidermis, Cell Line, Tumor (PMID 12164941)
- Ketoconazole results in decreased positive regulation of estrogen biosynthetic process, in Adrenal Cortex, Cell Line, Tumor (PMID 16935330)
- [Ketoconazole results in decreased positive regulation of estrogen biosynthetic process] which results in decreased abundance of Estradiol, in Adrenal Cortex, Cell Line, Tumor (PMID 16935330)
- Ketoconazole inhibits the reaction [Atorvastatin results in decreased positive regulation of glucose import], in Hep G2 Cells (PMID 26616219)
- Ketoconazole inhibits the reaction [Rifampin results in decreased positive regulation of glucose import], in Hep G2 Cells (PMID 26616219)
- Bucladesine inhibits the reaction [Ketoconazole inhibits the reaction [IL4 protein results in increased positive regulation of immunoglobulin production]], in B-Lymphocytes, Cells, Cultured (PMID 12230500)
- Ketoconazole inhibits the reaction [IL4 protein results in increased positive regulation of immunoglobulin production], in B-Lymphocytes, Cells, Cultured (PMID 12230500)
- Bucladesine inhibits the reaction [Ketoconazole inhibits the reaction [IL4 protein results in increased positive regulation of isotype switching to IgE isotypes]], in B-Lymphocytes, Cells, Cultured (PMID 12230500)
- Ketoconazole inhibits the reaction [IL4 protein results in increased positive regulation of isotype switching to IgE isotypes], in B-Lymphocytes, Cells, Cultured (PMID 12230500)
- 4-(5H-dibenzo(a,d)cyclohepten-5-ylidene)-1-(4-(2H-tetrazol-5-yl)butyl)piperidine inhibits the reaction [Ketoconazole inhibits the reaction [[Poly I-C co-treated with IL4 protein] results in increased positive regulation of NF-kappaB transcription factor activity]], in Foreskin, Keratinocytes, Cells, Cultured (PMID 23688403)
- Dinoprostone deficiency inhibits the reaction [Ketoconazole inhibits the reaction [TNF protein results in increased positive regulation of NF-kappaB transcription factor activity]], in Foreskin, Keratinocytes, Cells, Cultured (PMID 16784723)
- Ketoconazole inhibits the reaction [IL4 protein results in increased positive regulation of NF-kappaB transcription factor activity], in B-Lymphocytes, Cells, Cultured (PMID 12230500)
- Ketoconazole inhibits the reaction [[Poly I-C co-treated with IL4 protein] results in increased positive regulation of NF-kappaB transcription factor activity], in Foreskin, Keratinocytes, Cells, Cultured (PMID 23688403)
- Ketoconazole inhibits the reaction [TNF protein results in increased positive regulation of NF-kappaB transcription factor activity], in Foreskin, Keratinocytes, Cells, Cultured (PMID 16784723)
- PTGER2 protein promotes the reaction [Ketoconazole inhibits the reaction [TNF protein results in increased positive regulation of NF-kappaB transcription factor activity]], in Foreskin, Keratinocytes, Cells, Cultured (PMID 16784723)
- PTGER3 protein promotes the reaction [Ketoconazole inhibits the reaction [TNF protein results in increased positive regulation of NF-kappaB transcription factor activity]], in Foreskin, Keratinocytes, Cells, Cultured (PMID 16784723)
- Ketoconazole inhibits the reaction [Calcifediol results in increased positive regulation of osteoblast differentiation], in Mesenchymal Stem Cells, Cells, Cultured (PMID 21542014)
- Ketoconazole inhibits the reaction [Dinoprostone results in increased positive regulation of prostaglandin biosynthetic process], in Epidermis, Cell Line, Tumor (PMID 12164941)
- Ketoconazole inhibits the reaction [[Dinoprostone results in increased positive regulation of prostaglandin biosynthetic process] which results in increased chemical synthesis of Dinoprostone], in Epidermis, Cell Line, Tumor (PMID 12164941)
- Ketoconazole results in increased positive regulation of prostaglandin secretion, in Foreskin, Keratinocytes, Cells, Cultured (PMID 23688403, 24471457)
- [Ketoconazole results in increased positive regulation of prostaglandin secretion] which results in increased secretion of 15-deoxy-delta(12,14)-prostaglandin J2, in Foreskin, Keratinocytes, Cells, Cultured (PMID 23688403)
- [Ketoconazole results in increased positive regulation of prostaglandin secretion] which results in increased secretion of 15-deoxyprostaglandin J2, in Foreskin, Keratinocytes, Cells, Cultured (PMID 24471457)
- [Ketoconazole results in increased positive regulation of prostaglandin secretion] which results in increased secretion of Dinoprost, in Foreskin, Keratinocytes, Cells, Cultured (PMID 23688403, 24471457)
- [Ketoconazole results in increased positive regulation of prostaglandin secretion] which results in increased secretion of Dinoprostone, in Foreskin, Keratinocytes, Cells, Cultured (PMID 23688403, 24471457)
- [Ketoconazole results in increased positive regulation of prostaglandin secretion] which results in increased secretion of Prostaglandin D2, in Foreskin, Keratinocytes, Cells, Cultured (PMID 23688403, 24471457)
- Ketoconazole results in decreased positive regulation of steroid hormone secretion, in Adrenal Cortex (PMID 11572034)
- Ketoconazole results in decreased positive regulation of testosterone secretion, in Serum (PMID 16684832)
- [Colforsin co-treated with Ketoconazole] results in decreased progesterone biosynthetic process, in Adrenal Cortex, Cell Line, Tumor (PMID 16935330)
- [[Colforsin co-treated with Ketoconazole] results in decreased progesterone biosynthetic process] which results in decreased abundance of Progesterone, in Adrenal Cortex, Cell Line, Tumor (PMID 16935330)
- Ketoconazole results in decreased progesterone biosynthetic process, in Adrenal Cortex, Cell Line, Tumor (PMID 16935330)
- [Ketoconazole results in decreased progesterone biosynthetic process] which results in decreased abundance of Progesterone, in Adrenal Cortex, Cell Line, Tumor (PMID 16935330)
- Ketoconazole affects quinone metabolic process, in Microsomes, Liver (PMID 38346634)
- [Ketoconazole affects quinone metabolic process] which results in decreased metabolism of N-(1,3-dimethylbutyl)-N'-phenyl-p-phenylenediamine quinone, in Microsomes, Liver (PMID 38346634)
- Ketoconazole affects reactive oxygen species biosynthetic process, in Hepatocytes, Cells, Cultured (PMID 30426164)
- Ketoconazole affects reactive oxygen species metabolic process, in Hep G2 Cells (PMID 35156134)
- Ketoconazole affects reactive oxygen species metabolic process, in Hepatocytes, Cells, Cultured (PMID 35156134)
- [Ketoconazole affects reactive oxygen species metabolic process] which results in increased abundance of Reactive Oxygen Species, in Hep G2 Cells (PMID 35156134)
- [Ketoconazole affects reactive oxygen species metabolic process] which results in increased abundance of Reactive Oxygen Species, in Hepatocytes, Cells, Cultured (PMID 35156134)
- Ketoconazole affects regulation of mitochondrial membrane potential, in Hepatocytes, Cells, Cultured (PMID 30426164)
- Ketoconazole affects regulation of mitochondrial membrane potential, in Hep G2 Cells, Mitochondria (PMID 35156134)
- Ketoconazole affects regulation of mitochondrial membrane potential, in Hepatocytes, Cells, Cultured, Mitochondria (PMID 35156134)
- Ketoconazole affects regulation of steroid biosynthetic process, in Adrenal Cortex, Cell Line, Tumor (PMID 26781511)
- Ketoconazole affects regulation of steroid hormone biosynthetic process, in Adrenal Cortex, Cell Line, Tumor (PMID 31330226)
- [Ketoconazole affects regulation of steroid hormone biosynthetic process] which affects the abundance of Desoxycorticosterone, in Adrenal Cortex, Cell Line, Tumor (PMID 31330226)
- [Ketoconazole affects regulation of steroid hormone biosynthetic process] which results in decreased abundance of 17-alpha-Hydroxypregnenolone, in Adrenal Cortex, Cell Line, Tumor (PMID 31330226)
- [Ketoconazole affects regulation of steroid hormone biosynthetic process] which results in decreased abundance of 17-alpha-Hydroxyprogesterone, in Adrenal Cortex, Cell Line, Tumor (PMID 31330226)
- [Ketoconazole affects regulation of steroid hormone biosynthetic process] which results in decreased abundance of Androstenedione, in Adrenal Cortex, Cell Line, Tumor (PMID 31330226)
- [Ketoconazole affects regulation of steroid hormone biosynthetic process] which results in decreased abundance of Cortisone, in Adrenal Cortex, Cell Line, Tumor (PMID 31330226)
- [Ketoconazole affects regulation of steroid hormone biosynthetic process] which results in decreased abundance of Cortodoxone, in Adrenal Cortex, Cell Line, Tumor (PMID 31330226)
- [Ketoconazole affects regulation of steroid hormone biosynthetic process] which results in decreased abundance of Dehydroepiandrosterone, in Adrenal Cortex, Cell Line, Tumor (PMID 31330226)
- [Ketoconazole affects regulation of steroid hormone biosynthetic process] which results in decreased abundance of Estrone, in Adrenal Cortex, Cell Line, Tumor (PMID 31330226)
- [Ketoconazole affects regulation of steroid hormone biosynthetic process] which results in decreased abundance of Hydrocortisone, in Adrenal Cortex, Cell Line, Tumor (PMID 31330226)
- [Ketoconazole affects regulation of steroid hormone biosynthetic process] which results in decreased abundance of Pregnenolone, in Adrenal Cortex, Cell Line, Tumor (PMID 31330226)
- [Ketoconazole affects regulation of steroid hormone biosynthetic process] which results in decreased abundance of Testosterone, in Adrenal Cortex, Cell Line, Tumor (PMID 31330226)
- [Ketoconazole affects regulation of steroid hormone biosynthetic process] which results in increased abundance of Progesterone, in Adrenal Cortex, Cell Line, Tumor (PMID 31330226)
- Ketoconazole affects steroid metabolic process, in Ovarian Follicle, Cells, Cultured (PMID 36621641)
- [Ketoconazole affects steroid metabolic process] which results in decreased secretion of Pregnenolone, in Ovarian Follicle, Cells, Cultured (PMID 36621641)
- [Ketoconazole affects steroid metabolic process] which results in decreased secretion of Progesterone, in Ovarian Follicle, Cells, Cultured (PMID 36621641)
- Ketoconazole results in decreased sterol metabolic process, in Skin, Cell Line, Tumor (PMID 23125191)
- [Ketoconazole results in decreased sterol metabolic process] which results in decreased abundance of 4,4-dimethyl-5-alpha-cholesta-(8,24)-dien-3-beta-ol, in Skin, Cell Line, Tumor (PMID 23125191)
- [Ketoconazole results in decreased sterol metabolic process] which results in decreased abundance of zymosterol metabolite, in Skin, Cell Line, Tumor (PMID 23125191)
- Ketoconazole affects superoxide anion generation, in Hepatocytes, Cells, Cultured, Mitochondria (PMID 30426164)
- Ketoconazole inhibits the reaction [Colforsin results in increased testosterone biosynthetic process], in Adrenal Cortex, Cell Line, Tumor (PMID 16935330)
- Ketoconazole inhibits the reaction [[Colforsin results in increased testosterone biosynthetic process] which results in increased abundance of Testosterone], in Adrenal Cortex, Cell Line, Tumor (PMID 16935330)
- Ketoconazole promotes the reaction [bisphenol A results in decreased testosterone biosynthetic process], in Adrenal Glands, Cell Line, Tumor (PMID 31352099)
- Ketoconazole results in decreased testosterone biosynthetic process, in Adrenal Cortex, Cell Line, Tumor (PMID 16935330)
- [Ketoconazole results in decreased testosterone biosynthetic process] which results in decreased abundance of Testosterone, in Adrenal Cortex, Cell Line, Tumor (PMID 16935330)
- Ketoconazole inhibits the reaction [Biological Products results in increased thromboxane transport], in Foreskin, Keratinocytes, Cells, Cultured (PMID 24471457)
- Ketoconazole inhibits the reaction [[Biological Products results in increased thromboxane transport] which results in increased secretion of Thromboxane B2], in Foreskin, Keratinocytes, Cells, Cultured (PMID 24471457)
- Ketoconazole results in decreased thromboxane transport, in Foreskin, Keratinocytes, Cells, Cultured (PMID 23688403)
- [Ketoconazole results in decreased thromboxane transport] which results in decreased secretion of Thromboxane B2, in Foreskin, Keratinocytes, Cells, Cultured (PMID 23688403)
- Ketoconazole results in decreased triterpenoid metabolic process, in Microsomes, Liver (PMID 32633501)
- [Ketoconazole results in decreased triterpenoid metabolic process] results in decreased abundance of [Glutathione binds to malealdehyde analog], in Microsomes, Liver (PMID 32633501)
- Ketoconazole results in decreased vitamin D3 metabolic process, in Foreskin, Dermis, Fibroblasts, Cells, Cultured (PMID 16824767)
- Ketoconazole results in decreased vitamin D3 metabolic process, in Fetus, Osteoblasts, Cells, Cultured (PMID 12016462)
- [Ketoconazole results in decreased vitamin D3 metabolic process] which results in decreased metabolism of 26,26,26,27,27,27-hexafluoro-1,25-dihydroxyvitamin D3, in Fetus, Osteoblasts, Cells, Cultured (PMID 12016462)
- [Ketoconazole results in decreased vitamin D3 metabolic process] which results in decreased metabolism of alfacalcidol, in Foreskin, Dermis, Fibroblasts, Cells, Cultured (PMID 16824767)
- [Ketoconazole results in decreased vitamin D3 metabolic process] which results in decreased metabolism of Calcitriol, in Foreskin, Dermis, Fibroblasts, Cells, Cultured (PMID 16824767)
- [Ketoconazole results in decreased vitamin D3 metabolic process] which results in decreased metabolism of Calcitriol, in Fetus, Osteoblasts, Cells, Cultured (PMID 12016462)
- Ketoconazole inhibits the reaction [Rifampin results in decreased xenobiotic export from cell], in Caco-2 Cells (PMID 26301745)
- Ketoconazole inhibits the reaction [[Rifampin results in decreased xenobiotic export from cell] which results in decreased export of clausenamide], in Caco-2 Cells (PMID 26301745)
- Ketoconazole results in decreased xenobiotic glucuronidation, in Hepatocytes, Cells, Cultured (PMID 25070100)
- [Ketoconazole results in decreased xenobiotic glucuronidation] which results in decreased glucuronidation of morinidazole, in Hepatocytes, Cells, Cultured (PMID 25070100)
- [[Aroclors co-treated with Glutathione co-treated with Uridine Diphosphate Glucuronic Acid co-treated with Phosphoadenosine Phosphosulfate] results in increased xenobiotic metabolic process] inhibits the reaction [Aroclors results in increased susceptibility to Ketoconazole], in Bone and Bones, Cell Line, Tumor (PMID 29162470)
- [[Aroclors co-treated with Glutathione co-treated with Uridine Diphosphate Glucuronic Acid co-treated with Phosphoadenosine Phosphosulfate] results in increased xenobiotic metabolic process] inhibits the reaction [[Aroclors results in increased susceptibility to Ketoconazole] which results in increased activity of ESR1 protein], in Bone and Bones, Cell Line, Tumor (PMID 29162470)
- [Aroclors results in increased xenobiotic metabolic process] which results in increased susceptibility to Ketoconazole, in Bone and Bones, Cell Line, Tumor (PMID 29162470)
- [[Aroclors results in increased xenobiotic metabolic process] which results in increased susceptibility to Ketoconazole] which results in increased activity of ESR1 protein, in Bone and Bones, Cell Line, Tumor (PMID 29162470)
- Ketoconazole affects xenobiotic metabolic process, in Microsomes, Liver (PMID 34875353)
- Ketoconazole affects xenobiotic metabolic process, in Liver (PMID 39299374)
- [Ketoconazole affects xenobiotic metabolic process] which results in decreased metabolism of Emodin, in Microsomes, Liver (PMID 34875353)
- [Ketoconazole affects xenobiotic metabolic process] which results in decreased metabolism of mitragynine, in Liver (PMID 39299374)
- Ketoconazole inhibits the reaction [[Enzymes and Coenzymes results in increased xenobiotic metabolic process] which results in increased metabolism of saikogenin A], in Liver, Cell-Free System (PMID 35101544)
- Ketoconazole inhibits the reaction [[Enzymes and Coenzymes results in increased xenobiotic metabolic process] which results in increased metabolism of saikogenin A analog], in Liver, Cell-Free System (PMID 35101544)
- Ketoconazole inhibits the reaction [Hypericum extract LI 160 results in increased xenobiotic metabolic process], in Tissues (PMID 22968811)
- Ketoconazole inhibits the reaction [[Hypericum extract LI 160 results in increased xenobiotic metabolic process] which results in increased metabolism of Midazolam], in Tissues (PMID 22968811)
- Ketoconazole inhibits the reaction [[NADP co-treated with Glutathione] results in increased xenobiotic metabolic process], in Microsomes, Liver (PMID 27769111)
- Ketoconazole inhibits the reaction [[[NADP co-treated with Glutathione] results in increased xenobiotic metabolic process] which results in increased oxidation of and results in increased glutathionylation of saracatinib], in Microsomes, Liver (PMID 27769111)
- Ketoconazole inhibits the reaction [Tretinoin results in increased xenobiotic metabolic process], in Hep G2 Cells (PMID 10874126)
- Ketoconazole inhibits the reaction [[Tretinoin results in increased xenobiotic metabolic process] which results in increased metabolism of Tretinoin], in Hep G2 Cells (PMID 10874126)
- Ketoconazole results in decreased xenobiotic metabolic process, in Keratinocytes, Cell Line (PMID 24382416)
- Ketoconazole results in decreased xenobiotic metabolic process, in Myocytes, Cardiac, Cell Line (PMID 24021950)
- Ketoconazole results in decreased xenobiotic metabolic process, in Microsomes, Liver (PMID 10874126, 11055268, 11824416)
- Ketoconazole results in decreased xenobiotic metabolic process, in Intestines, Microsomes (PMID 12695342)
- Ketoconazole results in decreased xenobiotic metabolic process, in Intestine, Large, Microsomes (PMID 12237780)
- [Ketoconazole results in decreased xenobiotic metabolic process] which results in decreased chemical synthesis of 1,25-dihydroxyergocalciferol, in Keratinocytes, Cell Line (PMID 24382416)
- [Ketoconazole results in decreased xenobiotic metabolic process] which results in decreased chemical synthesis of 1-hydroxymethylmidazolam, in Intestines, Microsomes (PMID 12695342)
- [Ketoconazole results in decreased xenobiotic metabolic process] which results in decreased chemical synthesis of 3'-p-hydroxypaclitaxel, in Intestine, Large, Microsomes (PMID 12237780)
- [Ketoconazole results in decreased xenobiotic metabolic process] which results in decreased chemical synthesis of 4,4'-methanol-bisbenzonitrile, in Microsomes, Liver (PMID 19845430)
- [Ketoconazole results in decreased xenobiotic metabolic process] which results in decreased chemical synthesis of 4-hydroxymidazolam, in Intestines, Microsomes (PMID 12695342)
- [Ketoconazole results in decreased xenobiotic metabolic process] which results in decreased chemical synthesis of 4-hydroxyretinoic acid, in Microsomes, Liver (PMID 10874126)
- [Ketoconazole results in decreased xenobiotic metabolic process] which results in decreased chemical synthesis of 4-oxoretinoic acid, in Microsomes, Liver (PMID 10874126)
- [Ketoconazole results in decreased xenobiotic metabolic process] which results in decreased chemical synthesis of 6-hydroxytaxol, in Intestine, Large, Microsomes (PMID 12237780)
- [Ketoconazole results in decreased xenobiotic metabolic process] which results in decreased hydroxylation of Midazolam, in Intestines, Microsomes (PMID 12695342)
- [Ketoconazole results in decreased xenobiotic metabolic process] which results in decreased hydroxylation of roquinimex, in Microsomes, Liver (PMID 11055268)
- [Ketoconazole results in decreased xenobiotic metabolic process] which results in decreased hydroxylation of Terfenadine, in Myocytes, Cardiac, Cell Line (PMID 24021950)
- [Ketoconazole results in decreased xenobiotic metabolic process] which results in decreased hydroxylation of Tretinoin, in Microsomes, Liver (PMID 10874126)
- [Ketoconazole results in decreased xenobiotic metabolic process] which results in decreased metabolism of and results in decreased hydroxylation of Ergocalciferols, in Keratinocytes, Cell Line (PMID 24382416)
- [Ketoconazole results in decreased xenobiotic metabolic process] which results in decreased metabolism of Saquinavir, in Microsomes, Liver (PMID 11824416)
- [Ketoconazole results in decreased xenobiotic metabolic process] which results in decreased oxidation of Letrozole, in Microsomes, Liver (PMID 19845430)
- [Ketoconazole results in decreased xenobiotic metabolic process] which results in decreased oxidation of Nifedipine, in Intestine, Large, Microsomes (PMID 12237780)
- [Ketoconazole results in decreased xenobiotic metabolic process] which results in decreased oxidation of Nifedipine, in Microsomes, Liver (PMID 12237780)
- [Ketoconazole results in decreased xenobiotic metabolic process] which results in decreased oxidation of Paclitaxel, in Intestine, Large, Microsomes (PMID 12237780)
- Ketoconazole results in decreased xenobiotic transmembrane transport, in Madin Darby Canine Kidney Cells (PMID 23976943)
- Ketoconazole results in decreased xenobiotic transmembrane transport, in Caco-2 Cells (PMID 23976943)
- [Ketoconazole results in decreased xenobiotic transmembrane transport] which results in decreased uptake of and results in decreased export of Digoxin, in Madin Darby Canine Kidney Cells (PMID 23976943)
- [Ketoconazole results in decreased xenobiotic transmembrane transport] which results in decreased uptake of and results in decreased export of Digoxin, in Caco-2 Cells (PMID 23976943)
